Target: GKAP1
Organism: Homo sapiens
Identifier: Q5VSY0
Protein name: G kinase-anchoring protein 1

Regulation collected from pathway and interaction resources:
1. CUL1+RBX1+SKP1 complex inhibits GKAP1 [SIGNOR; PMID 20389280]
2. PRKG1 (cGMP-dependent protein kinase 1) acts on GKAP1 [HPRD, HPRD-phos, PhosphoPoint, PhosphoSite, SIGNOR, iPTMnet; PMID 10671526]
3. TRIM3 (Tripartite motif-containing protein 3) inhibits GKAP1 [SIGNOR; PMID 20352094]
4. E2F4 (Transcription factor E2F4) regulates transcription of GKAP1 [HTRIdb; PMID 17531812]
5. STAT3 (Signal transducer and activator of transcription 3) induces transcription of GKAP1 [TFactS; PMID 16293640]
6. Phosphorylation at Ser106 by PRKG1 [HPRD, KEA, SIGNOR; PMID 10671526]
7. Binding partners, no direction known: FXR2 [HPRD, SPIKE; PMID 16189514, 16713569]; GKAP1 [HuRI, IntAct; PMID 25416956, 32296183]; HGS [HPRD, SPIKE; PMID 16189514, 16713569]; UBQLN1 [HPRD, SPIKE; PMID 16713569]; UBQLN4 [HPRD, SPIKE; PMID 16713569]

Intercellular roles and location: intracellular